Reep6 (MGI:MGI:1917585)
Organism: Mus musculus
Type: Gene Ontology causal activity model

Annotated activities:
- Reep6 has protein binding; input Reep5 [physical interaction: PMID 11591653]
- Reep6 has protein binding; input Arl6ip5 [physical interaction: PMID 11591653]
Other statements:
- Reep6 (located in apical part of cell) [direct assay: PMID 23284756]